Pathway figure: Antiaging Activities of Phytochemicals in Dark-Colored Plant Foods: Involvement of the Autophagy- and Apoptosis-Associated Pathways
Paper: The Antiaging Activities of Phytochemicals in Dark-Colored Plant Foods: Involvement of the Autophagy- and Apoptosis-Associated Pathways. Mengliu Luo, et al. Int J Mol Sci. 2022 Oct;23(19):11038. PMC9569742, F1
Text mining of the figure suggests these Homo sapiens genes: ATG4D, ATG3, ATG13, ATG101, ATG14, TFEB, ATG12, ATG5

Caption: The regulation and targets of autophagy and apoptosis. ULK1, Atg13, FIP200, and Atg101 are found in a supramolecular complex that cooperates with Atg9 to promote autophagosome nucleation. ULK1 favors the autophagic cascade by facilitating a multiprotein complex formed by Beclin1, VPS34 (phosphatidylinositol-3-kinase catalytic subunit type 3), VPS15 (phosphoinositide-3-kinase regulatory subunit 4), and Atg14. A multiprotein complex composed of Atg5, Atg12, and Atg16L1 (autophagy-related 16-like 1) promotes autophagy activation. Atg3 and Atg4 are ultimately responsible for the cleavage of members of the Atg8-family proteins. Caspase-8 activates downstream targets by activating caspase-3, caspase-9, Atg3 and Atg4 to activate autophagy and apoptosis. Targeted transcription factor EB (TFEB) is a crucial regulator of the autophagy–lysosomal pathway.
